A biosynthetic gene cluster
Organism: Streptomyces neyagawaensis (NCBI taxon 42238)
Biosynthetic class: PKS; other
Locus: LC208006.1, positions 165-144335. Evidence linking the locus to the compound: Heterologous expression
Annotation: completeness unknown, quality questionable.

Genes, in cluster order
- tfb1 (BAW35651.1): modular polyketide synthase. predicted role: biosynthetic; domain order PKS_PP - PKS_KS(Modular-KS) - PKS_AT - PKS_KR - ACP - PKS_KS(Modular-KS) - PKS_AT - PKS_DH - PKS_KR - PKS_PP - PKS_KS(Modular-KS) - PKS_AT - PKS_KR - ACP - PKS_KS(Modular-KS) - PKS_AT - PKS_DH - PKS_KR - ACP - PKS_KS(Modular-KS) - PKS_AT - PKS_KR - PKS_PP - PKS_KS(Modular-KS) - PKS_AT - PKS_KR - ACP - PKS_Docking_Cterm
- tfb2 (BAW35652.1): modular polyketide synthase. predicted role: biosynthetic; domain order PKS_Docking_Nterm - PKS_KS(Modular-KS) - PKS_AT - PKS_DH - PKS_KR - ACP - PKS_KS(Modular-KS) - PKS_AT - PKS_KR - ACP - PKS_Docking_Cterm
- tfb3 (BAW35653.1): modular polyketide synthase. predicted role: biosynthetic; domain order PKS_KS(Modular-KS) - PKS_AT - PKS_DH - PKS_KR - PKS_PP - PKS_KS(Modular-KS) - PKS_AT - PKS_KR - ACP - PKS_KS(Modular-KS) - PKS_AT - PKS_KR - PKS_PP - PKS_KS(Modular-KS) - PKS_AT - PKS_DH - PKS_KR - ACP - PKS_Docking_Cterm
- tfb4 (BAW35654.1): modular polyketide synthase. predicted role: biosynthetic; domain order PKS_Docking_Nterm - PKS_KS(Modular-KS) - PKS_AT - PKS_DHt - PKS_KR - PKS_PP - PKS_Docking_Cterm
- tfb5 (BAW35655.1): modular polyketide synthase. predicted role: biosynthetic; domain order PKS_Docking_Nterm - PKS_KS(Modular-KS) - PKS_AT - PKS_KR - PKS_PP - PKS_KS(Modular-KS) - PKS_AT - PKS_DH - PKS_KR - ACP - PKS_KS(Modular-KS) - PKS_AT - PKS_DH - PKS_KR - PKS_PP - PKS_Docking_Cterm
- tfb6 (BAW35656.1): modular polyketide synthase. predicted role: biosynthetic; domain order PKS_Docking_Nterm - PKS_KS(Modular-KS) - PKS_AT - PKS_DH - PKS_KR - PKS_PP - PKS_KS(Modular-KS) - PKS_AT - PKS_DH - PKS_KR - PKS_PP - PKS_KS(Modular-KS) - PKS_AT - PKS_DH - PKS_KR - PKS_PP - PKS_Docking_Cterm
- tfb7 (BAW35657.1): modular polyketide synthase. predicted role: biosynthetic; domain order PKS_Docking_Nterm - PKS_KS(Modular-KS) - PKS_AT - PKS_DHt - PKS_KR - PKS_PP - PKS_KS(Modular-KS) - PKS_AT - PKS_KR - ACP - PKS_Docking_Cterm
- tfb8 (BAW35658.1): modular polyketide synthase. predicted role: biosynthetic; domain order PKS_Docking_Nterm - PKS_KS(Modular-KS) - PKS_AT - PKS_DH - PKS_KR - PKS_PP - PKS_KS(Modular-KS) - PKS_AT - PKS_DH - PKS_ER - PKS_KR - ACP - PKS_KS(Modular-KS) - PKS_AT - PKS_DH - PKS_KR - ACP - PKS_KS(Modular-KS) - PKS_AT - PKS_DH - PKS_KR - PKS_PP - PKS_Docking_Cterm
- tfb9 (BAW35659.1): modular polyketide synthase. predicted role: biosynthetic; domain order PKS_Docking_Nterm - PKS_KS(Modular-KS) - PKS_AT - PKS_DH - PKS_KR - ACP - PKS_KS(Modular-KS) - PKS_AT - PKS_DH - PKS_KR - PKS_PP - Thioesterase

References: PMID 28133950

This cluster makes tetrafibricin (MIBiG BGC0002355).

Compounds
- tetrafibricin: SMILES CC(C(C/C=C/C=C/C=C/C=C/C(=O)O)O)C(=O)CC(CC(CC(/C=C/CC(CC(CC(CC(/C=C/CC(/C=C/CC(CCCN)O)O)O)O)O)O)O)O)O; database ids npatlas:NPA004966